Automatic matches of the figure's words to Homo sapiens gene names (unchecked): TLR5, TLR1, TLR2, TLR6, TLR4, TLR3, TLR7, TLR8, TLR9, MYD88, TNF, IFNG, PAM, MAL

Caption: Classification of Toll-like receptors (TLRs). All TLRs recognize bacteria pathogen-associated molecular patterns (PAMPs) of protein, lipid or nucleotide composition. Approximately half recognize viral PAMPs, either lipids or nucleotides. TLR2/6 and TLR4 recognize fungal PAMPs whereas TLR9 and TLR11 recognize protozoan PAMPs. Several of the TLRs respond to extracellular ligands (1, 2, 4, 5, 6, 9 and 10 not shown) whereas others localize to cellular vesicles and respond to PAMPs that have been internalized by the cell (3, 7, 8, 9 and murine 11; human TLR11 is a pseudogene). Although some of the TLRs also activate proliferation of immune cells through an Akt-dependent pathway (not shown), they all induce the expression and secretion of cytokines. Cytokine production is largely responsible for behavioral changes induced by infection. All TLRs shown (TLR10 cooperates with TLR2 to recognize triacylated lipoproteins but does not activate typical TLR signaling) (), except TLR3, directly induce the expression of TNFα, IL-1β and IFNγ whereas TLR3, 4, 7 and 9 activation results primarily in IFNα and IFNβ expression (). A brief list of PAMPs or active analogs is shown for each TLR. For definitions, see List of abbreviations.
Paper: Immune–neural connections: how the immune system’s response to infectious agents influences behavior. Robert H. McCusker, et al. J Exp Biol. 2013 Jan 1;216(1):84-98. PMC3515033, Fig. 2
Pathway figure: Classification of Toll-like receptors (TLRs)
